Prostanoid/proataglandin/thromboxane/prostacycline
Organism: Homo sapiens
Source: HPMR, subsubclass

Members (9):
1. GPR63, PTGDR, PTGER1, PTGER2, PTGER3, PTGER4, PTGFR, PTGIR, TBXA2R